PMVK deficiency
KEGG variant 10654v1, Homo sapiens
Type: Loss of function
Gene: PMVK  phosphomevalonate kinase

## Variations
* mutations; OmimVar: 607622

## Networks
* Cholesterol biosynthesis (nt06034)

## Diseases
* Porokeratosis (H01933)

## References
* Zhang Z et al. Genomic variations of the mevalonate pathway in porokeratosis. Elife 4:e06322 (2015) doi:10.7554/eLife.06322
